MNXR193503: reaction in the MetaNetX namespace

Reaction: GDP + alpha-L-Fuc-(1->2)-beta-D-Gal-(1->3)-alpha-D-GlcNAc-PP-undecaprenol + H(+) = GDP-beta-L-fucose + beta-D-Gal-(1->3)-alpha-D-GlcNAc-di-trans,octa-cis-undecaprenyl diphosphate
Mass and charge balanced.
EC numbers: 2.4.1

The same reaction in each source database:
- MetaCyc RXN-21893: GDP-beta-L-fucose + beta-D-Gal-(1->3)-alpha-D-GlcNAc-PP-Und => GDP + alpha-L-Fuc-(1->2)-beta-D-Gal-(1->3)-alpha-D-GlcNAc-PP-undecaprenol + H+
